SPIKE map: Hearing and Vision Proteins (part 2 of 4)

Organism: Homo sapiens

The genes related to Usher syndrome may shed light on proteins that play important roles in normal hearing, as well as in vision. Those proteins function in the development and maintenance of hair cells, the sensory cells in the inner ear, as well as in determining the structure and function of the sensory cells in the retina, the rods and cones. In some cases, the exact role of these genes in hearing and vision is unknown. Most of the mutations responsible for Usher syndrome lead to a loss of hair cells in the inner ear and a gradual loss of rods and cones in the retina. Mutations in Usher (USH) genes cause degeneration of these sensory cells, leading to visual and acoustic-vestibular deficits in humans. Several of the affected genes involved in Usher syndrome have been identified, including MY07A, USH1C, CDH23, PCDH15, SANS and others. In addition, many other proteins, not related to USH, are known to be expressed and to have roles in the ear as well as in the eye. These genes are implicated in all cell functions, e.g., the SIX1 pathway is involved in development, the BCL family has a role in DNA repair, the Tp53 and CASP networks are related to apoptosis. The HEarSpike map of hearing and vision shows interactions between proteins expressed both in the ear and in the eye.

59. Regulation_of_MIR29C_on_COL1A2_using_N/A: NonActive_COL1A2 => Active_COL1A2
   inhibitor: Active_MIR29C
60. Regulation_of_GJB2_on_GJB6_using_N/A: NonActive_GJB6 => Active_GJB6
   catalyst: Active_GJB2
61. Regulation_of_GJB6_on_GJB2_using_N/A: NonActive_GJB2 => Active_GJB2
   catalyst: Active_GJB6
62. Regulation_of_MIR29C_on_COL1A1_using_N/A: NonActive_COL1A1 => Active_COL1A1
   inhibitor: Active_MIR29C
63. Regulation_of_ZIC1_on_ATOH1_using_Physical Interaction (conformational transition): NonActive_ATOH1 => Active_ATOH1
   inhibitor: Active_ZIC1
64. Regulation_of_ATOH1_on_HES5_using_Physical Interaction (conformational transition): NonActive_HES5 => Active_HES5
   catalyst: Active_ATOH1
65. Regulation_of_KAT5_on_TP53_using_Acetylation: NonActive_TP53 => Active_TP53
   catalyst: Active_KAT5
66. Regulation_of_HES5_on_ATOH1_using_Physical Interaction (conformational transition): NonActive_ATOH1 => Active_ATOH1
   inhibitor: Active_HES5
67. Regulation_of_GNRH1_on_GNRHR_using_N/A: NonActive_GNRHR => Active_GNRHR
   catalyst: Active_GNRH1
68. Regulation_of_NRG1_on_ERBB2_using_Physical Interaction (conformational transition): NonActive_ERBB2 => Active_ERBB2
   catalyst: Active_NRG1
69. Regulation_of_KAT5_on_ATM_using_Acetylation: NonActive_ATM => Active_ATM
   catalyst: Active_KAT5
70. Regulation_of_CDK1_on_KAT5_using_Phosphorylation (phosphorylation): NonActive_KAT5 => Active_KAT5
   catalyst: Active_CDK1
71. Regulation_of_MIR433_on_FGF20_using_N/A: NonActive_FGF20 => Active_FGF20
   inhibitor: Active_MIR433
72. Regulation_of_MIR15A_on_MYB_using_N/A: NonActive_MYB => Active_MYB
   inhibitor: Active_MIR15A
73. Regulation_of_CDKN2A_on_MYC_using_Physical Interaction (conformational transition): NonActive_MYC => Active_MYC
   inhibitor: Active_CDKN2A
74. Regulation_of_ATR_on_TP53_using_Phosphorylation (phosphorylation): NonActive_TP53 => Active_TP53
   catalyst: Active_ATR
75. Regulation_of_MIR155HG_on_RHOA_using_N/A: NonActive_RHOA => Active_RHOA
   inhibitor: Active_MIR155HG
76. Regulation_of_GNRHR_on_CTNNB1_using_N/A: NonActive_CTNNB1 => Active_CTNNB1
   catalyst: Active_GNRHR
77. Regulation_of_MAPK1_on_CASP9_using_Phosphorylation (phosphorylation): NonActive_CASP9 => Active_CASP9
   inhibitor: Active_MAPK1
78. Regulation_of_RAF1_on_MAP2K1_using_Phosphorylation (phosphorylation): NonActive_MAP2K1 => Active_MAP2K1
   catalyst: Active_RAF1
79. Regulation_of_CK2_on_SIX1_using_Phosphorylation (phosphorylation): NonActive_SIX1 => Active_SIX1
   inhibitor: Active_Caseine Kinase 2
80. Regulation_of_AKT1_on_RAF1_using_Phosphorylation (phosphorylation): NonActive_RAF1 => Active_RAF1
   inhibitor: Active_AKT1
81. Regulation_of_EGFR_on_MAP2K1_using_Phosphorylation (phosphorylation): NonActive_MAP2K1 => Active_MAP2K1
   catalyst: Active_EGFR
82. Regulation_of_CREBBP_on_NFkB_using_Other: NonActive_Nuclear factor kappa-B => Active_Nuclear factor kappa-B
   catalyst: Active_CREBBP
83. Regulation_of_SCF-SKP2_on_CDKN1A_using_Ubiquitination (ubiquitination): NonActive_CDKN1A => Active_CDKN1A
   inhibitor: Active_SCF-SKP2 ubiquitin ligasse
84. Regulation_of_MYO7A_on_PCDH15_using_Physical Interaction (conformational transition): NonActive_PCDH15 => Active_PCDH15
   catalyst: Active_MYO7A
85. Regulation_of_PCDH15_on_MYO7A_using_Physical Interaction (conformational transition): NonActive_MYO7A => Active_MYO7A
   catalyst: Active_PCDH15
86. Regulation_of_ATR_on_ATM_using_Phosphorylation (phosphorylation): NonActive_ATM => Active_ATM
   catalyst: Active_ATR
87. Regulation_of_TUB_on_MAPK1_using_N/A: NonActive_MAPK1 => Active_MAPK1
   catalyst: Active_TUB
88. Regulation_of_TUB_on_MAPK3_using_N/A: NonActive_MAPK3 => Active_MAPK3
   catalyst: Active_TUB
89. Regulation_of_CK2_on_TP53_using_Phosphorylation (phosphorylation): NonActive_TP53 => Active_TP53
   catalyst: Active_Caseine Kinase 2
90. Regulation_of_GNRHR_on_SNAP25_using_N/A: NonActive_SNAP25 => Active_SNAP25
   catalyst: Active_GNRHR
91. Regulation_of_GNRH1_on_CAMK2A_using_N/A: NonActive_CAMK2A => Active_CAMK2A
   catalyst: Active_GNRH1
92. Regulation_of_ATM_on_TP53_using_Phosphorylation (phosphorylation): NonActive_TP53 => Active_TP53
   catalyst: Active_ATM
93. Regulation_of_focal adhesion_on_cell detachment_using_Other: Cell rounding and detachment => Cell rounding and detachment
   inhibitor: Active_focal adhesion complex
94. Regulation_of_GATA3_on_FGF10_using_N/A: NonActive_FGF10 => Active_FGF10
   catalyst: Active_GATA3
95. Regulation_of_DACH2_on_PAX3_using_N/A: NonActive_PAX3 => Active_PAX3
   catalyst: Active_DACH2
96. Regulation_of_FOXI1_on_PAX8_using_N/A: NonActive_PAX8 => Active_PAX8
   catalyst: Active_FOXI1
97. Regulation_of_FGF3_on_FOXI1_using_N/A: NonActive_FOXI1 => Active_FOXI1
   catalyst: Active_FGF3
98. Regulation_of_SIX1_on_Developmental regulation_using_N/A: Apoptosis - one of the ways to control development => Apoptosis - one of the ways to control development
   catalyst: Active_SIX1
99. Regulation_of_SCF_on_CDKN1B_using_Ubiquitination (ubiquitination): NonActive_CDKN1B => Active_CDKN1B
   inhibitor: Active_SCF-FBXW7
100. Regulation_of_PARP1_on_HIF1A_using_Physical Interaction (conformational transition): NonActive_HIF1A => Active_HIF1A
   catalyst: Active_PARP1
101. Regulation_of_BID_on_BCL2L1_using_Physical Interaction (conformational transition): NonActive_BCL2L1 => Active_BCL2L1
   inhibitor: Active_BID
102. Regulation_of_CDKN2A_on_CycD-Cdk4_using_Physical Interaction (conformational transition): NonActive_CyclinD-CDK4 => Active_CyclinD-CDK4
   inhibitor: Active_CDKN2A
103. Regulation_of_CASP3_on_CASP8_using_Proteolytic Processing (degradation): NonActive_CASP8 => Active_CASP8
   catalyst: Active_CASP3
104. Regulation_of_TP53_on_MCL1_using_Proteolytic Processing (degradation): NonActive_MCL1 => Active_MCL1
   catalyst: Active_TP53
105. Regulation_of_CASP3_on_PTK2_using_Proteolytic Processing (degradation): NonActive_PTK2 => Active_PTK2
   inhibitor: Active_CASP3
106. Regulation_of_AKT1_on_BAD_using_Phosphorylation (phosphorylation): NonActive_BAD => Active_BAD
   inhibitor: Active_AKT1
107. Regulation_of_AKT1_on_CASP9_using_Phosphorylation (phosphorylation): NonActive_CASP9 => Active_CASP9
   inhibitor: Active_AKT1
108. Regulation_of_GHR_on_JAK2_using_Physical Interaction (conformational transition): NonActive_JAK2 => Active_JAK2
   catalyst: Active_GHR
109. Regulation_of_CDKN1A_on_CycB-Cdc2_using_Physical Interaction (conformational transition): NonActive_CyclinB-Cdc2 (CDK1)- M-phase-promoting factor (MPF) => Active_CyclinB-Cdc2 (CDK1)- M-phase-promoting factor (MPF)
   inhibitor: Active_CDKN1A
110. Regulation_of_TDG_on_AR_using_Physical Interaction (conformational transition): NonActive_AR => Active_AR
   catalyst: Active_TDG
111. Regulation_of_CDKN2A_on_BCL2L1_using_Physical Interaction (conformational transition): NonActive_BCL2L1 => Active_BCL2L1
   inhibitor: Active_CDKN2A
112. Regulation_of_CREBBP_on_TDG_using_Acetylation: NonActive_TDG => Active_TDG
   catalyst: Active_CREBBP
113. Regulation_of_CREBBP_on_HIF-1_using_Physical Interaction (conformational transition): NonActive_Hypoxia-inducible factor-1 => Active_Hypoxia-inducible factor-1
   catalyst: Active_CREBBP
114. Regulation_of_NOTCH1_on_PAX8_using_Other: NonActive_PAX8 => Active_PAX8
   catalyst: Active_NOTCH1
115. Regulation_of_AKT1_on_CDKN1A_using_Phosphorylation (phosphorylation): NonActive_CDKN1A => Active_CDKN1A
   catalyst: Active_AKT1
116. Regulation_of_CASP8_on_CASP6_using_Other: NonActive_CASP6 => Active_CASP6
   catalyst: Active_CASP8
117. Regulation_of_TDG_on_ESR1_using_Physical Interaction (conformational transition): NonActive_ESR1 => Active_ESR1
   catalyst: Active_TDG
118. Regulation_of_MAF_on_NFE2L2_using_Physical Interaction (conformational transition): NonActive_NFE2L2 => Active_NFE2L2
   catalyst: Active_MAF
119. Regulation_of_JAG1_on_CDKN1B_using_Other: NonActive_CDKN1B => Active_CDKN1B
   catalyst: Active_JAG1
120. Regulation_of_ATM_on_ATF2_using_Phosphorylation (phosphorylation): NonActive_ATF2 => Active_ATF2
   catalyst: Active_ATM
121. Regulation_of_ATR_on_H2AFX_using_Phosphorylation (phosphorylation): NonActive_H2AFX => Active_H2AFX
   catalyst: Active_ATR
122. Regulation_of_HSP90AA1_on_AKT1_using_Physical Interaction (conformational transition): NonActive_AKT1 => Active_AKT1
   catalyst: Active_HSP90AA1
123. Regulation_of_MAP2K1_on_MAPK3_using_Phosphorylation (phosphorylation): NonActive_MAPK3 => Active_MAPK3
   catalyst: Active_MAP2K1
124. Regulation_of_CASP3_on_XIAP_using_Protein Degradation (degradation): NonActive_XIAP => Active_XIAP
   inhibitor: Active_CASP3
125. Regulation_of_MAPK1_on_RPS6KA1_using_Phosphorylation (phosphorylation): NonActive_RPS6KA1 => Active_RPS6KA1
   catalyst: Active_MAPK1
126. Regulation_of_WNT1_on_JAG1_using_Other: NonActive_JAG1 => Active_JAG1
   catalyst: Active_WNT1
127. Regulation_of_GSN_on_cytosk. stability_using_Other: cytosk. stability => cytosk. stability
   catalyst: Active_GSN
128. Regulation_of_CASP3_on_GSN_using_Proteolytic Processing (degradation): NonActive_GSN => Active_GSN
   inhibitor: Active_CASP3
129. Regulation_of_MAPK1_on_DAPK1_using_Phosphorylation (phosphorylation): NonActive_DAPK1 => Active_DAPK1
   catalyst: Active_MAPK1
130. Regulation_of_WNT1_on_DLX5_using_Other: NonActive_DLX5 => Active_DLX5
   catalyst: Active_WNT1
131. Regulation_of_PP2A_on_DAPK1_using_Dephosphorylation (dephosphorylation): NonActive_DAPK1 => Active_DAPK1
   catalyst: Active_Protein phosphatase 2A
132. Regulation_of_GPR98_on_DFNB31_using_Other: NonActive_DFNB31 => Active_DFNB31
   catalyst: Active_GPR98
133. Regulation_of_GPR98_on_USH2A_using_Other: NonActive_USH2A => Active_USH2A
   catalyst: Active_GPR98
134. Regulation_of_HIF1A_on_TP53_using_Physical Interaction (conformational transition): NonActive_TP53 => Active_TP53
   catalyst: Active_HIF1A
135. Regulation_of_TP53_on_CK2_using_Physical Interaction (conformational transition): NonActive_Caseine Kinase 2 => Active_Caseine Kinase 2
   inhibitor: Active_TP53
136. Regulation_of_HSP90AA1_on_RAF1_using_Physical Interaction (conformational transition): NonActive_RAF1 => Active_RAF1
   catalyst: Active_HSP90AA1
137. Regulation_of_CASP1_on_IL18_using_Other: NonActive_IL18 => Active_IL18
   catalyst: Active_CASP1
138. Regulation_of_NLK_on_TCF-BETA CATENIN_using_Phosphorylation (phosphorylation): NonActive_TCF-BETA CATENIN => Active_TCF-BETA CATENIN
   inhibitor: Active_NLK
139. Regulation_of_CycB-Cdc2_on_APC-Cdh1_using_Phosphorylation (phosphorylation): NonActive_Anaphase promoting complex / Cdh1 activator => Active_Anaphase promoting complex / Cdh1 activator
   inhibitor: Active_CyclinB-Cdc2 (CDK1)- M-phase-promoting factor (MPF)
140. Regulation_of_MIR150_on_MYB_using_N/A: NonActive_MYB => Active_MYB
   inhibitor: Active_MIR150
141. Regulation_of_DAPK1_on_DAPK1_using_Phosphorylation (phosphorylation): NonActive_DAPK1 => Active_DAPK1
   inhibitor: Active_DAPK1
142. Regulation_of_MIR320A_on_TFRC_using_N/A: NonActive_TFRC => Active_TFRC
   inhibitor: Active_MIR320A
143. Regulation_of_DAPK1_on_MAPK1_using_Phosphorylation (phosphorylation): NonActive_MAPK1 => Active_MAPK1
   inhibitor: Active_DAPK1
144. Regulation_of_CDKN2A_on_KAT5_using_Physical Interaction (conformational transition): NonActive_KAT5 => Active_KAT5
   inhibitor: Active_CDKN2A
145. Regulation_of_KAT5_on_AR_using_Acetylation: NonActive_AR => Active_AR
   catalyst: Active_KAT5
146. Regulation_of_KAT5_on_MYC_using_Acetylation: NonActive_MYC => Active_MYC
   catalyst: Active_KAT5
147. Regulation_of_GSN_on_f-actin_using_Other: NonActive_filamentous actin => Active_filamentous actin
   catalyst: Active_GSN
148. Regulation_of_f-actin_on_cell detachment_using_Other: Cell rounding and detachment => Cell rounding and detachment
   catalyst: Active_filamentous actin
149. Regulation_of_WNT1_on_PAX2_using_Other: NonActive_PAX2 => Active_PAX2
   catalyst: Active_WNT1
150. Regulation_of_WNT1_on_PAX8_using_Other: NonActive_PAX8 => Active_PAX8
   catalyst: Active_WNT1
151. Regulation_of_f-actin_on_cytosk. stability_using_Other: cytosk. stability => cytosk. stability
   catalyst: Active_filamentous actin
152. Regulation_of_CASP9_on_CASP3_using_Proteolytic Processing (degradation): NonActive_CASP3 => Active_CASP3
   catalyst: Active_CASP9
153. Regulation_of_BID_on_BAX_using_Physical Interaction (conformational transition): NonActive_BAX => Active_BAX
   catalyst: Active_BID
154. Regulation_of_CASP8_on_CASP3_using_Proteolytic Processing (degradation): NonActive_CASP3 => Active_CASP3
   catalyst: Active_CASP8
155. Regulation_of_SMAD2_on_TCF-BETA CATENIN_using_Physical Interaction (conformational transition): NonActive_TCF-BETA CATENIN => Active_TCF-BETA CATENIN
   catalyst: Active_SMAD2
156. Regulation_of_TCF-BETA CATENIN_on_SMAD2_using_Physical Interaction (conformational transition): NonActive_SMAD2 => Active_SMAD2
   catalyst: Active_TCF-BETA CATENIN
157. Regulation_of_HSPB1_on_AKT1_using_Physical Interaction (conformational transition): NonActive_AKT1 => Active_AKT1
   catalyst: Active_HSPB1
158. Regulation_of_MIR20A_on_RUNX1_using_Other: NonActive_RUNX1 => Active_RUNX1
   inhibitor: Active_MIR20A
159. Regulation_of_CASP8_on_CASP7_using_Other: NonActive_CASP7 => Active_CASP7
   catalyst: Active_CASP8
160. Regulation_of_MIR106A_on_RUNX1_using_Other: NonActive_RUNX1 => Active_RUNX1
   inhibitor: Active_MIR106A
161. Regulation_of_CASP8_on_BID_using_Proteolytic Processing (degradation): NonActive_BID => Active_BID
   catalyst: Active_CASP8
162. Regulation_of_GLRX_on_ACTA1_using_S-glutathionylation: NonActive_ACTA1 => Active_ACTA1
   catalyst: Active_GLRX
163. Regulation_of_SIX1_on_BMP4_using_N/A: NonActive_BMP4 => Active_BMP4
   catalyst: Active_SIX1
164. Regulation_of_SIX1_on_FGF10_using_Dephosphorylation (dephosphorylation): NonActive_FGF10 => Active_FGF10
   catalyst: Active_SIX1
165. Regulation_of_SIX1_on_FGF3_using_Other: NonActive_FGF3 => Active_FGF3
   catalyst: Active_SIX1
166. Regulation_of_GAPDH_on_EDN1_using_Other: NonActive_EDN1 => Active_EDN1
   inhibitor: Active_GAPDH
167. Regulation_of_SIX1_on_HMX3_using_Dephosphorylation (dephosphorylation): NonActive_HMX3 => Active_HMX3
   catalyst: Active_SIX1
168. Regulation_of_MAPK3_on_HIF1A_using_Phosphorylation (phosphorylation): NonActive_HIF1A => Active_HIF1A
   catalyst: Active_MAPK3
169. Regulation_of_MAPKAPK2_on_HSPB1_using_Phosphorylation (phosphorylation): NonActive_HSPB1 => Active_HSPB1
   catalyst: Active_MAPKAPK2
170. Regulation_of_SIX1_on_GATA3_using_Dephosphorylation (dephosphorylation): NonActive_GATA3 => Active_GATA3
   catalyst: Active_SIX1
171. Regulation_of_MAPK1_on_HIF1A_using_Phosphorylation (phosphorylation): NonActive_HIF1A => Active_HIF1A
   catalyst: Active_MAPK1
172. Regulation_of_MAP2K3_on_MAPK14_using_Phosphorylation (phosphorylation): NonActive_MAPK14 => Active_MAPK14
   catalyst: Active_MAP2K3
173. Regulation_of_ATM_on_BID_using_Phosphorylation (phosphorylation): NonActive_BID => Active_BID
   catalyst: Active_ATM
174. Regulation_of_MAP2K2_on_MAPK3_using_Phosphorylation (phosphorylation): NonActive_MAPK3 => Active_MAPK3
   catalyst: Active_MAP2K2
175. Regulation_of_MAPK14_on_MAPK3_using_Physical Interaction (conformational transition): NonActive_MAPK3 => Active_MAPK3
   inhibitor: Active_MAPK14
176. Regulation_of_MAP2K1_on_MAPK1_using_Phosphorylation (phosphorylation): NonActive_MAPK1 => Active_MAPK1
   catalyst: Active_MAP2K1
177. Regulation_of_CASP3_on_PARP1_using_Proteolytic Processing (degradation): NonActive_PARP1 => Active_PARP1
   inhibitor: Active_CASP3
178. Regulation_of_RAD52_on_RAD51_using_Physical Interaction (conformational transition): NonActive_RAD51 => Active_RAD51
   catalyst: Active_RAD52
179. Regulation_of_RAF1_on_MAP2K2_using_Phosphorylation (phosphorylation): NonActive_MAP2K2 => Active_MAP2K2
   catalyst: Active_RAF1
180. Regulation_of_APC_on_TCF-BETA CATENIN_using_Physical Interaction (conformational transition): NonActive_TCF-BETA CATENIN => Active_TCF-BETA CATENIN
   inhibitor: Active_APC
181. Regulation_of_VDR_on_CASP3_using_Other: NonActive_CASP3 => Active_CASP3
   catalyst: Active_VDR
182. Regulation_of_CK2_on_APC_using_Phosphorylation (phosphorylation): NonActive_APC => Active_APC
   catalyst: Active_Caseine Kinase 2
183. Regulation_of_PP2A_on_ATM_using_Dephosphorylation (dephosphorylation): NonActive_ATM => Active_ATM
   inhibitor: Active_Protein phosphatase 2A
184. Regulation_of_CASP3_on_BCL2_using_Proteolytic Processing (degradation): NonActive_BCL2 => Active_BCL2
   inhibitor: Active_CASP3
185. Regulation_of_CASP3_on_CASP6_using_Proteolytic Processing (degradation): NonActive_CASP6 => Active_CASP6
   catalyst: Active_CASP3
186. Regulation_of_EPO_on_EPOR_using_Physical Interaction (conformational transition): NonActive_EPOR => Active_EPOR
   catalyst: Active_EPO
187. Regulation_of_TGFA_on_EGFR_using_Physical Interaction (conformational transition): NonActive_EGFR => Active_EGFR
   catalyst: Active_TGFA
188. Regulation_of_PP1_on_AKT1_using_Dephosphorylation (dephosphorylation): NonActive_AKT1 => Active_AKT1
   inhibitor: Active_PP1 (Protein Phosphatase 1)
189. Regulation_of_EGFR_on_EGFR_using_Phosphorylation (phosphorylation): NonActive_EGFR => Active_EGFR
   catalyst: Active_EGFR
190. Regulation_of_JAK2_on_STAT3_using_Phosphorylation (phosphorylation): NonActive_STAT3 => Active_STAT3
   catalyst: Active_JAK2
191. Regulation_of_EPO-EPOR_on_JAK2_using_Physical Interaction (conformational transition): NonActive_JAK2 => Active_JAK2
   catalyst: Active_EPO-EPOR
192. Regulation_of_MAPK3_on_RPS6KA1_using_Phosphorylation (phosphorylation): NonActive_RPS6KA1 => Active_RPS6KA1
   catalyst: Active_MAPK3
193. Regulation_of_RPS6KA1_on_BAD_using_Phosphorylation (phosphorylation): NonActive_BAD => Active_BAD
   inhibitor: Active_RPS6KA1
194. Regulation_of_YY1_on_RB1_using_Physical Interaction (conformational transition): NonActive_RB1 => Active_RB1
   modifier: Active_YY1
195. Regulation_of_CASP3_on_CASP9_using_Proteolytic Processing (degradation): NonActive_CASP9 => Active_CASP9
   catalyst: Active_CASP3
196. Regulation_of_BAD_on_BCL2_using_Physical Interaction (conformational transition): NonActive_BCL2 => Active_BCL2
   inhibitor: Active_BAD
197. Regulation_of_BCL2_on_BAX_using_Other: NonActive_BAX => Active_BAX
   inhibitor: Active_BCL2
198. Regulation_of_DAPK1_on_CDKN2A_using_Indirect: NonActive_CDKN2A => Active_CDKN2A
   catalyst: Active_DAPK1
199. Regulation_of_BCL2L1_on_BAX_using_Physical Interaction (conformational transition): NonActive_BAX => Active_BAX
   inhibitor: Active_BCL2L1
200. Regulation_of_MAPK4_on_HIF1A_using_Phosphorylation (phosphorylation): NonActive_HIF1A => Active_HIF1A
   catalyst: Active_MAPK4
201. Regulation_of_MAPK6_on_HIF1A_using_Phosphorylation (phosphorylation): NonActive_HIF1A => Active_HIF1A
   catalyst: Active_MAPK6
202. Regulation_of_MAPK7_on_HIF1A_using_Phosphorylation (phosphorylation): NonActive_HIF1A => Active_HIF1A
   catalyst: Active_MAPK7
203. Regulation_of_DUSP1_on_MAPK1_using_Dephosphorylation (dephosphorylation): NonActive_MAPK1 => Active_MAPK1
   inhibitor: Active_DUSP1
204. Regulation_of_DUSP1_on_MAPK3_using_Dephosphorylation (dephosphorylation): NonActive_MAPK3 => Active_MAPK3
   inhibitor: Active_DUSP1
205. Regulation_of_DUSP1_on_MAPK4_using_Dephosphorylation (dephosphorylation): NonActive_MAPK4 => Active_MAPK4
   inhibitor: Active_DUSP1
206. Regulation_of_DUSP1_on_MAPK6_using_Dephosphorylation (dephosphorylation): NonActive_MAPK6 => Active_MAPK6
   inhibitor: Active_DUSP1
207. Regulation_of_DUSP1_on_MAPK7_using_Dephosphorylation (dephosphorylation): NonActive_MAPK7 => Active_MAPK7
   inhibitor: Active_DUSP1
208. Regulation_of_MAPK1_on_EGR1_using_N/A: NonActive_EGR1 => Active_EGR1
   catalyst: Active_MAPK1
209. Regulation_of_MAPK3_on_EGR1_using_N/A: NonActive_EGR1 => Active_EGR1
   catalyst: Active_MAPK3
210. Regulation_of_MAPK4_on_EGR1_using_N/A: NonActive_EGR1 => Active_EGR1
   catalyst: Active_MAPK4
211. Regulation_of_MAPK6_on_EGR1_using_N/A: NonActive_EGR1 => Active_EGR1
   catalyst: Active_MAPK6
212. Regulation_of_MAPK7_on_EGR1_using_N/A: NonActive_EGR1 => Active_EGR1
   catalyst: Active_MAPK7
213. Regulation_of_MAPK8_on_EGR1_using_N/A: NonActive_EGR1 => Active_EGR1
   catalyst: Active_MAPK8
214. Regulation_of_MAPK9_on_EGR1_using_N/A: NonActive_EGR1 => Active_EGR1
   catalyst: Active_MAPK9
215. Regulation_of_MAPK10_on_EGR1_using_N/A: NonActive_EGR1 => Active_EGR1
   catalyst: Active_MAPK10
216. Regulation_of_MAP2K3_on_MAPK11_using_Phosphorylation (phosphorylation): NonActive_MAPK11 => Active_MAPK11
   catalyst: Active_MAP2K3
217. Regulation_of_MAP2K3_on_MAPK12_using_Phosphorylation (phosphorylation): NonActive_MAPK12 => Active_MAPK12
   catalyst: Active_MAP2K3
218. Regulation_of_MAP2K3_on_MAPK13_using_Phosphorylation (phosphorylation): NonActive_MAPK13 => Active_MAPK13
   catalyst: Active_MAP2K3
219. Regulation_of_MIR221_on_CDKN1B_using_N/A: NonActive_CDKN1B => Active_CDKN1B
   inhibitor: Active_MIR221
220. Regulation_of_MIR222_on_CDKN1B_using_N/A: NonActive_CDKN1B => Active_CDKN1B
   inhibitor: Active_MIR222
221. Regulation_of_MIR221_on_CDKN1C_using_N/A: NonActive_CDKN1C => Active_CDKN1C
   inhibitor: Active_MIR221
222. Regulation_of_MIR222_on_CDKN1C_using_N/A: NonActive_CDKN1C => Active_CDKN1C
   inhibitor: Active_MIR222
223. Regulation_of_MAP2K6_on_MAPK11_using_Phosphorylation (phosphorylation): NonActive_MAPK11 => Active_MAPK11
   catalyst: Active_MAP2K6
224. Regulation_of_MAP2K6_on_MAPK12_using_Phosphorylation (phosphorylation): NonActive_MAPK12 => Active_MAPK12
   catalyst: Active_MAP2K6
225. Regulation_of_MAP2K6_on_MAPK13_using_Phosphorylation (phosphorylation): NonActive_MAPK13 => Active_MAPK13
   catalyst: Active_MAP2K6
226. Regulation_of_MAP2K6_on_MAPK14_using_Phosphorylation (phosphorylation): NonActive_MAPK14 => Active_MAPK14
   catalyst: Active_MAP2K6
227. Regulation_of_MAPK11_on_TP53_using_Phosphorylation (phosphorylation): NonActive_TP53 => Active_TP53
   catalyst: Active_MAPK11
228. Regulation_of_MAPK12_on_TP53_using_Phosphorylation (phosphorylation): NonActive_TP53 => Active_TP53
   catalyst: Active_MAPK12
229. Regulation_of_MAPK13_on_TP53_using_Phosphorylation (phosphorylation): NonActive_TP53 => Active_TP53
   catalyst: Active_MAPK13
230. Regulation_of_MAPK14_on_TP53_using_Phosphorylation (phosphorylation): NonActive_TP53 => Active_TP53
   catalyst: Active_MAPK14
231. Regulation_of_MAPK1_on_FOS_using_N/A: NonActive_FOS => Active_FOS
   catalyst: Active_MAPK1
232. Regulation_of_MAPK3_on_FOS_using_N/A: NonActive_FOS => Active_FOS
   catalyst: Active_MAPK3
233. Regulation_of_MAPK4_on_FOS_using_N/A: NonActive_FOS => Active_FOS
   catalyst: Active_MAPK4
234. Regulation_of_MAPK6_on_FOS_using_N/A: NonActive_FOS => Active_FOS
   catalyst: Active_MAPK6
235. Regulation_of_MAPK7_on_FOS_using_N/A: NonActive_FOS => Active_FOS
   catalyst: Active_MAPK7
236. Regulation_of_MIR133A1_on_HCN2_using_N/A: NonActive_HCN2 => Active_HCN2
   inhibitor: Active_MIR133A1
237. Regulation_of_MIR133A2_on_HCN2_using_N/A: NonActive_HCN2 => Active_HCN2
   inhibitor: Active_MIR133A2
238. Regulation_of_MIR133B_on_HCN2_using_N/A: NonActive_HCN2 => Active_HCN2
   inhibitor: Active_MIR133B
239. Regulation_of_MIR1-1_on_BDNF_using_N/A: NonActive_BDNF => Active_BDNF
   inhibitor: Active_MIR1-1
240. Regulation_of_MIR1-2_on_BDNF_using_N/A: NonActive_BDNF => Active_BDNF
   inhibitor: Active_MIR1-2
241. Regulation_of_MIR1-1_on_HCN2_using_N/A: NonActive_HCN2 => Active_HCN2
   inhibitor: Active_MIR1-1
242. Regulation_of_MIR1-2_on_HCN2_using_N/A: NonActive_HCN2 => Active_HCN2
   inhibitor: Active_MIR1-2
243. Regulation_of_DUSP1_on_MAPK11_using_Dephosphorylation (dephosphorylation): NonActive_MAPK11 => Active_MAPK11
   inhibitor: Active_DUSP1
244. Regulation_of_DUSP1_on_MAPK12_using_Dephosphorylation (dephosphorylation): NonActive_MAPK12 => Active_MAPK12
   inhibitor: Active_DUSP1
245. Regulation_of_DUSP1_on_MAPK13_using_Dephosphorylation (dephosphorylation): NonActive_MAPK13 => Active_MAPK13
   inhibitor: Active_DUSP1
246. Regulation_of_DUSP1_on_MAPK14_using_Dephosphorylation (dephosphorylation): NonActive_MAPK14 => Active_MAPK14
   inhibitor: Active_DUSP1
247. Regulation_of_CTNNB1_on_FOXO1_using_Dephosphorylation (dephosphorylation): NonActive_FOXO1 => Active_FOXO1
   catalyst: Active_CTNNB1
248. Regulation_of_CTNNB1_on_FOXO3_using_Dephosphorylation (dephosphorylation): NonActive_FOXO3 => Active_FOXO3
   catalyst: Active_CTNNB1
249. Regulation_of_CTNNB1_on_FOXO4_using_Dephosphorylation (dephosphorylation): NonActive_FOXO4 => Active_FOXO4
   catalyst: Active_CTNNB1
250. Regulation_of_PDGFD_on_PDGFR_using_Physical Interaction (conformational transition): NonActive_platelet-derived growth factor receptor => Active_platelet-derived growth factor receptor
   catalyst: Active_PDGFD
251. Regulation_of_PDGFB_on_PDGFR_using_Physical Interaction (conformational transition): NonActive_platelet-derived growth factor receptor => Active_platelet-derived growth factor receptor
   catalyst: Active_PDGFB
252. Regulation_of_PDGFA_on_PDGFR_using_Physical Interaction (conformational transition): NonActive_platelet-derived growth factor receptor => Active_platelet-derived growth factor receptor
   catalyst: Active_PDGFA
253. Regulation_of_PDGFC_on_PDGFR_using_Physical Interaction (conformational transition): NonActive_platelet-derived growth factor receptor => Active_platelet-derived growth factor receptor
   catalyst: Active_PDGFC
254. Regulation_of_RB1_on_E2F1_using_Physical Interaction (conformational transition): NonActive_E2F1 => Active_E2F1
   inhibitor: Active_RB1
255. Regulation_of_RB1_on_E2F2_using_Physical Interaction (conformational transition): NonActive_E2F2 => Active_E2F2
   inhibitor: Active_RB1
256. Regulation_of_RB1_on_E2F3_using_Physical Interaction (conformational transition): NonActive_E2F3 => Active_E2F3
   inhibitor: Active_RB1
257. Regulation_of_SKP2_on_FOXO1_using_Ubiquitination (ubiquitination): NonActive_FOXO1 => Active_FOXO1
   catalyst: Active_SKP2
258. Regulation_of_SKP2_on_FOXO3_using_Ubiquitination (ubiquitination): NonActive_FOXO3 => Active_FOXO3
   catalyst: Active_SKP2
259. Regulation_of_SKP2_on_FOXO4_using_Ubiquitination (ubiquitination): NonActive_FOXO4 => Active_FOXO4
   catalyst: Active_SKP2
260. Regulation_of_HRAS_on_RAF1_using_Physical Interaction (conformational transition): NonActive_RAF1 => Active_RAF1
   catalyst: Active_HRAS
261. Regulation_of_NRAS_on_RAF1_using_Physical Interaction (conformational transition): NonActive_RAF1 => Active_RAF1
   catalyst: Active_NRAS
262. Regulation_of_KRAS_on_RAF1_using_Physical Interaction (conformational transition): NonActive_RAF1 => Active_RAF1
   catalyst: Active_KRAS
263. Regulation_of_MAPK1_on_MYC_using_Phosphorylation (phosphorylation): NonActive_MYC => Active_MYC
   catalyst: Active_MAPK1
264. Regulation_of_MAPK3_on_MYC_using_Phosphorylation (phosphorylation): NonActive_MYC => Active_MYC
   catalyst: Active_MAPK3
265. Regulation_of_MAPK4_on_MYC_using_Phosphorylation (phosphorylation): NonActive_MYC => Active_MYC
   catalyst: Active_MAPK4
266. Regulation_of_MAPK6_on_MYC_using_Phosphorylation (phosphorylation): NonActive_MYC => Active_MYC
   catalyst: Active_MAPK6
267. Regulation_of_MAPK7_on_MYC_using_Phosphorylation (phosphorylation): NonActive_MYC => Active_MYC
   catalyst: Active_MAPK7
268. Regulation_of_MIR18A_on_CDKN1A_using_N/A: NonActive_CDKN1A => Active_CDKN1A
   inhibitor: Active_MIR18A